Relations of Homo sapiens ALX1 in Comparative Toxicogenomics Database, through Pathway Commons
Gene-to-gene relations here were derived automatically, often by joining two papers through a shared chemical. They need not mean that one gene acts on the other.

ALX1 has its expression controlled by NOG [PMID 27188386].
ALX1 is affected by (+)-catechin [PMID 24763279]; CGP 52608 [PMID 28238834]; S-(1,2-dichlorovinyl)-L-cysteine [PMID 35811015]; aflatoxin B1 [PMID 27153756]; all-trans-retinoic acid [PMID 21934132]; arsenite(3-) [PMID 23974009]; benzo[a]pyrene [PMID 27901495]; dorsomorphin [PMID 27188386]; panobinostat [PMID 26272509, 27188386]; paracetamol [PMID 26690555]; phenylmercury acetate [PMID 26272509, 27188386]; sodium arsenite [PMID 22714537]; temozolomide [PMID 31758290]; titanium dioxide [PMID 34973136]; trichostatin A [PMID 24935251, 26272509, 27188386]; valproic acid [PMID 23179753, 24383497, 25979313, 26272509, 27188386, 28001369]; vorinostat [PMID 26272509, 27188386].
ALX1 is in a complex with RORA.